# Nucleosome, variant HTA1-HTB2
Organism: Saccharomyces cerevisiae S288C
Complex Portal accession: CPX-2566
Assembly: Heterooctamer

Nucleosomes wrap and compact DNA into chromatin, limiting DNA accessibility to the cellular machineries which require DNA as a template. Histones thereby play a central role in transcription regulation, DNA repair, DNA replication and chromosomal stability.

Properties: 1.65 tight superhelical turns of 147 base pairs of DNA are wrapped around a histone octamer to form the nucleosome core. The H3-H4 heterodimers pair to form a tetramer through interactions of a four-helix bundle (alpha2 and alpha3 of H3 from each dimer). The association of this (H3-H4)2 tetramer with DNA is the first step in nucleosome assembly. Each H2A-H2B heterodimer binds to the (H3-H4)2 tetramer via another, homologous, four-helix bundle (alpha2 and alpha3 from both H2B and H4), joining the H2B and H4 histone folds.

Gene Ontology: chromatin organization (GO:0006325); nucleosome (GO:0000786); nucleus (GO:0005634)

Components:
double-stranded DNA (CHEBI:4705), 1 copy
HTB2 (Histone H2B.2, UniProt P02294), 2 copies
HHF1 (Histone H4, UniProt P02309), 2 copies
HTA1 (Histone H2A.1, UniProt P04911), 2 copies
HHT1 (Histone H3, UniProt P61830), 2 copies

PDB structures: 1id3
Evidence: physical interaction evidence used in manual assertion (ECO:0000353); intact:EBI-16751548